ATP-dependent DNA helicase Q1
KEGG ortholog K10899
Symbol: RECQL
EC: 5.6.2.4

[Diseases]
* Defects in RecQ helicases (H00296)
* RECON progeroid syndrome (H03004)

[Functional classification]
* KEGG Orthology (KO) > Brite Hierarchies > Protein families: genetic information processing > DNA repair and recombination proteins
* Enzymes > 5. Isomerases > 5.6  Isomerases altering macromolecular conformation > 5.6.2  Enzymes altering nucleic acid conformation > 5.6.2.4  DNA 3'-5' helicase
* DNA repair and recombination proteins > Eukaryotic type > DSBR (double strand breaks repair) > HR (homologous recombination) > RecQ family DNA helicases

[Genes in model organisms]
* Homo sapiens (human): RECQL
* Mus musculus (house mouse): Recql
* Caenorhabditis elegans (nematode): K02F3.12
* Arabidopsis thaliana (thale cress): RECQL2, RECQI1
* Rattus norvegicus (rat): Recql
* Danio rerio (zebrafish): recql
* Oryza sativa japonica (Japanese rice): 4351098, 4351234

[References]
* Doherty KM et al. RECQ1 helicase interacts with human mismatch repair factors that regulate genetic recombination. J Biol Chem 280:28085-94 (2005) doi:10.1074/jbc.M500265200
